MNXR135693: 2-acyl-glycerophospho-ethanolamine acyltransferase (n-C14:0)

Reaction: diphosphate (MNXM11) + phosphatidylethanolamine ditetradecanoyl (MNXM162700) + AMP (MNXM728294) = tetradecanoate (MNXM314) + 2-Acyl-sn-glycero-3-phosphoethanolamine tetradecanoyl (MNXM3446) + ATP (MNXM3)
Not balanced or not checked.
Compounds:
- diphosphate (MNXM11; chebi:33019), HO7P2, charge -3, SMILES [H]OP(=O)([O-])OP(=O)([O-])[O-]
- phosphatidylethanolamine ditetradecanoyl (MNXM162700; seedM:cpd15529)
- AMP (MNXM728294; chebi:456215), C10H12N5O7P, charge -2, SMILES NC1=NC=NC2=C1N=CN2[C@@H]1O[C@H](COP(=O)([O-])[O-])[C@@H](O)[C@H]1O
- tetradecanoate (MNXM314; chebi:30807), C14H27O2, charge -1, SMILES CCCCCCCCCCCCCC(=O)[O-]
- 2-Acyl-sn-glycero-3-phosphoethanolamine tetradecanoyl (MNXM3446; seedM:cpd15337)
- ATP (MNXM3; chebi:30616), C10H12N5O13P3, charge -4, SMILES NC1=NC=NC2=C1N=CN2[C@@H]1O[C@H](COP(=O)([O-])OP(=O)([O-])OP(=O)([O-])[O-])[C@@H](O)[C@H]1O
EC numbers: 2.3.1.40 (acyl-[acyl-carrier-protein]--phospholipid O-acyltransferase)

The same reaction in each source database:
- ModelSEED rxn07947 (2-acyl-glycerophospho-ethanolamine acyltransferase (n-C14:0); 2AGPEAT140): ATP + Myristic acid + 2-Acyl-sn-glycero-3-phosphoethanolamine tetradecanoyl = PPi + AMP + H+ + phosphatidylethanolamine ditetradecanoyl
